Organism: Homo sapiens
Modification: acetylation

Substrates and sites (the sources may list a subunit or partner of the modifying enzyme):
- AR: Lys101 [HPRD; PMID 10779504]
- BUB1B: Lys250 [dbPTM; PMID 19407811]
- CDK9: Lys48 [dbPTM; PMID 18250157]
- CIITA: Lys141 [HPRD; PMID 11046145]; Lys144 [HPRD; PMID 11046145]
- ETV1: Lys116 [HPRD; PMID 12917345]
- H3-3B: Lys10 [SIGNOR; PMID 34811519]; Lys15 [SIGNOR; PMID 34811519]
- H3-4: Lys10 [SIGNOR; PMID 34811519]; Lys15 [SIGNOR; PMID 34811519]
- H3-5: Lys10 [SIGNOR; PMID 34811519]; Lys15 [SIGNOR; PMID 34811519]
- H3-7: Lys10 [SIGNOR; PMID 34811519]; Lys15 [SIGNOR; PMID 34811519]
- H3C13: Lys10 [SIGNOR; PMID 34811519]; Lys15 [SIGNOR; PMID 34811519]
- H3C3: Lys10 [SIGNOR; PMID 34811519]; Lys15 [SIGNOR; PMID 34811519]
- H3Y1: Lys10 [SIGNOR; PMID 34811519]
- H3Y2: Lys10 [SIGNOR; PMID 34811519]
- HMGN2: Lys3 [HPRD; PMID 10207070]
- IRF7: Lys92 [HPRD, dbPTM; PMID 12374802]; Lys105 [HPRD; PMID 12374802]
- [this protein]: Lys416 [HPRD; PMID 12888487]; Lys428 [HPRD; PMID 12888487]; Lys430 [HPRD; PMID 12888487]; Lys441 [HPRD; PMID 12888487]; Lys442 [HPRD; PMID 12888487]
- MYC: Lys143 [dbPTM; PMID 16126174]; Lys157 [dbPTM; PMID 16126174]; Lys275 [dbPTM; PMID 16126174]; Lys317 [dbPTM; PMID 16126174]; Lys323 [dbPTM; PMID 16126174]; Lys371 [dbPTM; PMID 16126174]
- MYOD1: Lys99 [HPRD; PMID 10619020, 10944526, 9659901]; Lys102 [HPRD; PMID 10619020, 10944526, 9659901]; Lys104 [HPRD; PMID 10619020, 10944526, 9659901]
- NFE4: Lys43 [HPRD; PMID 15273251]
- NRIP1: Lys446 [HPRD; PMID 11509661]
- RELA: Lys122 [HPRD, dbPTM; PMID 12419806]; Lys123 [HPRD, dbPTM; PMID 12419806]
- SMAD2: Lys19 [SIGNOR; PMID 17074756]
- TAL1: Lys221 [HPRD; PMID 11118214]; Lys222 [HPRD; PMID 11118214]

Enzyme: KAT2B
Protein name: Histone acetyltransferase KAT2B